Candidate Homo sapiens genes, from OCR of the figure and alias matching: NUBP1, CIAPIN1, ISCU, NFS1, FXN, MNT
Candidate Mus musculus genes, from OCR of the figure and alias matching: Nubp1, Ciapin1, Iscu, Nfs1, Fxn, Mnt

Caption: Proposed schematic for the maturation of mNT and its role in exporting mitochondrial Fe-S and reactivating the cytosolic apo-IRP1 into Fe-S aconitase after H2O2-induced oxidative and nitrosative stress. In this model, the components of the ISC (purple), export (brown), and CIA (gray) machineries shown are limited to those addressed in this study. Fe-S of mNT is built with mitochondrial ferrous iron imported by the inner membrane carrier MFRN-2 and sulfur provided by NFS1. The mitochondrial ISCU and FXN platform, on which a transiently bound Fe-S is formed, is required for mNT maturation, along with the HSC20 chaperone, which facilitates the release of ISCU-bound Fe-S. In the inner mitochondrial membrane/IMS, ABCb7 and ALR constitute a maturation pathway dedicated to mNT Fe-S assembly that functions independently of the CIA members CIAPIN1, NUBP1, and NARFL. When mature, holo-mNT in a reducing environment is stable and does not contribute to maturation of extramitochondrial Fe-S proteins. Upon NO and H2O2 exposure, the cytosolic holo-aconitase is activated into the RNA-binding form of IRP1 (apo-form) through Fe-S disassembly. After NO or H2O2 challenge, holo-mNT can recycle the cytosolic apo-IRP1 into holo-aconitase through an Fe-S transfer process without passing through the CIA machinery.
Paper: The Diabetes Drug Target MitoNEET Governs a Novel Trafficking Pathway to Rebuild an Fe-S Cluster into Cytosolic Aconitase/Iron Regulatory Protein 1. Ioana Ferecatu, et al. J Biol Chem. 2014 Oct 10;289(41):28070-28086. PMC4192461, F11
Pathway figure: Proposed schematic for the maturation of mNT and its role in exporting mitochondrial Fe-S and reactivating the cytosolic apo-IRP1 into Fe-S aconitase after H2O2-induced oxidative and nitrosative stress
